iCHOv1_DG44: NAD Metabolism
Organism: Cricetulus griseus
4 reactions and 4 genes.
The model file names no subsystems; reactions are grouped by the subsystem or pathway that their identifiers have in BiGG, VMH, KEGG or MetaCyc, so a group may be only a fragment of its pathway.

1. Nicotinate-mononucleotide adenylyltransferase, EC 6.3.5.1
   ATP + Deamino-NAD+ + L-Glutamine + H2O → AMP + L-Glutamate + H+ + Nicotinamide adenine dinucleotide + Diphosphate  (cytosol)
   Genes: Nadsyn1

2. Purine nucleoside phosphorylase, EC 2.4.2.1
   Phosphate + N Ribosylnicotinamide ⇌ H+ + Nicotinamide + Alpha-D-Ribose 1-phosphate  (cytosol)
   Genes: Pnp

3. NMN synthetase, EC 2.4.2.12
   H+ + Nicotinamide + 5-Phospho-alpha-D-ribose 1-diphosphate → NMN + Diphosphate  (cytosol)
   Genes: Nampt

4. Nicotinamide N methyltransferase, EC 2.1.1.1
   S-Adenosyl-L-methionine + Nicotinamide → 1 Methylnicotinamide + S-Adenosyl-L-homocysteine  (cytosol)
   Genes: Nnmt